2-mercaptobenzothiazole Drug Metabolism (SMP0130707, PW132375)

Organism: Homo sapiens
Category: Metabolite Pathway / Metabolic

Summary:
2-mercaptobenzothiazole is a drug that is not metabolized by the human body as determined by current research and biotransformer analysis. 2-mercaptobenzothiazole passes through the liver and is then excreted from the body mainly through the kidney.

Proteins:
Solute carrier organic anion transporter family member 1B1 (SLCO1B1, Q9Y6L6)

Compounds and other labels in the diagram:
Liver

References:
PMID 29126136, PMID 10358072, PMID 10601278, PMID 10644574